Determinate Root Growth and Meristem Maintenance in Angiosperms
Determinate Root Growth and Meristem Maintenance in Angiosperms. S. Shishkova, et al. Ann Bot. 2008 Feb;101(3):319-340. PMC2701811, F7

Genetic control of the RAM maintenance in Arabidopsis thaliana. Cellular compartments are depicted in squares and not drawn to scale, and some major cellular processes are shown in ovals. Collective activity of PIN auxin efflux carriers is essential for the stabilization of auxin response maximum in the root tip, which is necessary for QC establishment. Transcription factor genes SCR, SHR, PLT1, PLT2 and WOX5 are involved in the establishment and conservation of QC identity. The RBR pathway participates in control of initial cell activity. Cell proliferation in the rest of the RAM is maintained by cell cycle machinery: its defects, for example, the hbt mutations, results in differentiation of the root tip cells. Glutathione is specifically required for cell divisions in the RAM, as evidenced by the phenotype of the rml1 mutant. A phenotype of hlr mutant evidences an importance for the RAM maintenance of 26S proteasome-mediated protein degradation, which could be in part explained by its involvement in auxin response. Possible participation of ABA signal transduction pathway in RAM maintenance is suggested from the phenotype of abi8 mutants. Cell differentiation is inhibited in proliferating cells. Cytokinins control the RAM size by promoting transition of cells from proliferation to elongation specifically at the distal part of the elongation zone (transition zone). Loss-of-function mutations in genes essential for QC identity and cell proliferation lead to RAM exhaustion and determinate root growth.

Candidate Homo sapiens genes, from OCR of the figure and alias matching: E2F3, E2F6, REST, DYNLL1, E2F8, CYCS, E2F4, E2F1, E2F7, E2F5, E2F2
